Pathway figure: cAMP signaling pathway
Paper: Complex roles of cAMP–PKA–CREB signaling in cancer. Hongying Zhang, et al. Exp Hematol Oncol. 2020;9:32. PMC7684908, Fig. 1

Caption: cAMP signaling pathway. The generation of cAMP is regulated in a G-protein dependent manner by AC or G-protein independent manner by sAC. The degradation of cAMP is regulated by PDEs. cAMP can regulate multiple signaling pathways including ion channes, Epac, and PKA. R the regulatory subunit of PKA, C the catalytic subunit of PKA
